Starch and Sucrose Metabolism in Pseudomonas putida KT2440
Subsystem of iJN1463, a genome-scale metabolic model of Pseudomonas putida KT2440. It holds 15 reactions and 14 genes.

1. UTP-glucose-1-phosphate uridylyltransferase (irreversible) (GALUi), EC 2.7.7.9, 2.7.7.64
   D-Glucose 1-phosphate + H+ + UTP -> Diphosphate + UDPglucose  (cytosol)
   Genes: galU [PP_3821]

2. 1 4 alpha glucan branching enzyme  glyg4n   bglyg4n (GLBRAN3)
   Glycogen 4 units linear glucan -> Branching glycogen 4 units  (cytosol)
   Genes: glgB [PP_4058]

3. Glycogen phosphorylase  4 units (GLCP4)
   Branching glycogen 4 units + 4 Phosphate -> 4 D-Glucose 1-phosphate  (cytosol)
   Genes: glgP [PP_5041]

4. Glucose-1-phosphate adenylyltransferase (GLGC), EC 2.7.7.27
   ATP + D-Glucose 1-phosphate + H+ -> ADPglucose + Diphosphate  (cytosol)

5. Glycogen synthase  ADPGlc   4 units (GLCS3_1)
   4 ADPglucose -> 4 ADP + Glycogen 4 units linear glucan + 4 H+  (cytosol)
   Genes: glgA [PP_4050]

6. Glycogen phosphorylase  4 units (GLCP3)
   Glycogen 4 units linear glucan + 4 Phosphate -> 4 D-Glucose 1-phosphate  (cytosol)
   Genes: glgP [PP_5041]

7. Phosphoglucomutase (PGMT), EC 5.4.2.2, 5.4.2.8, 5.4.2.5
   D-Glucose 1-phosphate <-> D-Glucose 6-phosphate  (cytosol)
   Genes: cpsG [PP_1777] or algC [PP_5288] or pgm [PP_3578]

8. Glycogen debranching enzyme  bglyg4n   glyg4n (GLDBRAN3)
   Branching glycogen 4 units -> Glycogen 4 units linear glucan  (cytosol)
   Genes: glgX [PP_4055]

9. Isoamylase (ISOAML)
   Branching glycogen 4 units + H2O -> Maltotetraose  (cytosol)
   Genes: glgX [PP_4055]

10. Maltooligosyltrehalose synthase (maltotetraose) (MOTS1)
   Maltotetraose -> Maltosyltrehalose  (cytosol)
   Genes: treY [PP_4053]

11. Maltooligosyltrehalose trehalohydrolase (maltosyltrehalose) (MOTH1)
   H2O + Maltosyltrehalose -> Maltose + Trehalose  (cytosol)
   Genes: treZ [PP_4051]

12. RXN-12960 (MAK)
   ATP + Maltose -> ADP + H+ + Alpha-maltose 1-phosphate  (cytosol)
   Genes: treSB [PP_4059]

13. Maltosyltransferase  4 units specific (MALTT)
   2 Alpha-maltose 1-phosphate -> Glycogen 4 units linear glucan + 2 Phosphate  (cytosol)
   Genes: glgE [PP_4060]

14. Maltose trehalose isomerase (MTI), EC 5.4.99.16
   Trehalose <-> Maltose  (cytosol)
   Genes: treSB [PP_4059] or treSA [PP_2918]

15. Amylomaltase (maltotriose) (AMALT1), EC 2.4.1.25
   Maltose + Maltotriose <-> D-Glucose + Maltotetraose  (cytosol)
   Genes: malQ [PP_4052]

Genes: galU, glgB, glgP, glgA, glgX, treSB, glgE, treZ, treY, treSA, cpsG, algC, pgm, malQ